rcl1 (ZFIN:ZDB-GENE-040930-11)
Organism: Danio rerio
Type: Gene Ontology causal activity model

Annotated activities:
- rcl1 has protein binding; input bms1 [PMID 27474224]
Other statements:
- rcl1 (located in nucleolus) [PMID 27474224]